Working model for the regulatory effect melatonin in osteoblast differentiation
Melatonin promotes osteoblast differentiation by regulating Osterix protein stability and expression. Younho Han, et al. Sci Rep. 2017;7:5716. PMC5515917, Figure 6

Working model for the regulatory effect melatonin in osteoblast differentiation. Melatonin stabilized the Osterix protein expression by blocking the ubiquitin-proteasome pathway and promoted osteoblast differentiation via the PKA and PKC signaling pathways.

Text mining of the figure suggests these Homo sapiens genes: PRKCB, PRKAR1A, PRKCA, PRKAR2B, PRKD3, SP7, PRKACG, PRKAR1B, PRKCD, PRKACB, PRKAR2A, PRKACA, PRKCI, PRKCH, PRKCE, PRKCZ, PRKCG, PRKCQ
